Relations of Homo sapiens TIFA in Comparative Toxicogenomics Database, through Pathway Commons
Pathway Commons computed the links between genes from records about chemicals. Many just mean that two genes share a chemical or a treatment in the cited papers.

TIFA has its expression controlled by NOG [PMID 27188386].
TIFA is affected by Arsenic [PMID 25304211]; CGP 52608 [PMID 28238834]; FR900359 [PMID 37730182]; N(alpha)-methyl-L-tryptophan [PMID 31054353]; S-(1,2-dichlorovinyl)-L-cysteine [PMID 35811015]; Silver [PMID 26014281]; benzo[a]pyrene diol epoxide I [PMID 20382639]; cisplatin [PMID 27594783]; clothianidin [PMID 31626844]; cyclosporin A [PMID 19770486, 25562108, 27989131]; dicrotophos [PMID 28302478]; dorsomorphin [PMID 27188386]; entinostat [PMID 27188386]; formaldehyde [PMID 20655997]; lipopolysaccharide [PMID 18192897, 27339419, 35811015]; phenylmercury acetate [PMID 26272509, 27188386]; potassium chromate [PMID 22714537]; protein kinase inhibitor [PMID 28003376]; quercetin [PMID 21632981]; sunitinib [PMID 31533062]; trichostatin A [PMID 24935251, 26272509, 27188386]; urethane [PMID 28818685]; valproic acid [PMID 23179753, 24383497, 24935251, 25064622, 25979313, 26272509 and 2 more]; vanadyl sulfate [PMID 16330358]; vorinostat [PMID 27188386].
TIFA is affected by zoledronic acid [PMID 24714768].
TIFA is in a complex with RORA.